dysbindin domain-containing protein 2
KEGG ortholog K29082
Symbol: DBNDD2
